P53 pathway in development, cancer, and reprogramming
p53, Stem Cells, and Reprogramming. Benjamin T. Spike, et al. Genes Cancer. 2011 Apr;2(4):404-419. PMC3135646, F1

The p53 pathway in development, cancer, and reprogramming. A select set of p53 upstream regulators and downstream effectors are shown in the context of p53-dependent plasticity and self-renewal. The involvement of pathway members in development, cancer, or reprogramming is indicated by their adjacent color-coded squares. Whether induced plasticity leads to induced pluripotent stem cells or stem-like cancer cells may depend on the extent or reversibility of oncogene activation, p53 inactivation, or microenvironmental factor.

Automatic matches of the figure's words to Homo sapiens gene names (unchecked): MYC, BMI1, ATM, ATR, MDM2, BAX, MIR200C
